MRPS23: pathway-derived functional interactions
Reactome functional interaction network. Organism: Homo sapiens.

- MRPS23 acts on [catalysis, same complex, shared input] GADD45GIP1, MRPL1, MRPL10, MRPL11, MRPL12, MRPL13, MRPL14, MRPL15, MRPL16, MRPL17, MRPL18, MRPL19, MRPL2, MRPL20, MRPL21, MRPL22, MRPL23, MRPL24, MRPL27, MRPL28, MRPL3, MRPL30, MRPL32, MRPL33, MRPL34, MRPL35, MRPL36, MRPL37, MRPL38, MRPL39, MRPL4, MRPL40, MRPL41, MRPL42, MRPL43, MRPL44, MRPL45, MRPL46, MRPL47, MRPL48, MRPL49, MRPL50, MRPL51, MRPL52, MRPL53, MRPL54, MRPL55, MRPL57, MRPL58, MRPL9, OXA1L.
- MRPS23 is functionally linked, without direction, to [same complex, shared input] GFM1, GFM2, MRRF, MTIF2, MTIF3, MTRF1L, TUFM.
- MRPS23 is functionally linked, without direction, to [same complex] AURKAIP1, CHCHD1, DAP3, ERAL1, KGD4, MRPS10, MRPS11, MRPS12, MRPS14, MRPS15, MRPS16, MRPS17, MRPS18A, MRPS18B, MRPS18C, MRPS2, MRPS21, MRPS22, MRPS24, MRPS25, MRPS26, MRPS27, MRPS28, MRPS30, MRPS31, MRPS33, MRPS34, MRPS35, MRPS5, MRPS6, MRPS7, MRPS9, PTCD3.